CadR-PbrR regulon
Variovorax paradoxus S110, RegPrecise 3

Biological process: Lead resistance; Cadmium resistance
Effector: Lead ion, (Pb2+); Cadmium, ion (Cd2+)
Regulator family: MerR
Regulator locus tag: Vapar_3563
Regulog: CadR-PbrR - Comamonadaceae
Regulator type: Transcription factor
Regulation mode: activator
Size: 1 genes in 1 operons
Method: comparative genomics reconstruction; positions are relative to the first gene's start codon

Regulated operons:
- cadA. Site: ACTCTACACCTGCTTCAGGGT at -26 (score 4.8). Genes: cadA (Vapar_3562): Lead, cadmium, zinc and mercury transporting ATPase (EC 3.6.3.3).
